Pathway figure: AMPK pathway in fatty liver disease
Paper: The AMPK pathway in fatty liver disease. Chunqiu Fang, et al. Front Physiol. 2022;13:970292. PMC9531345, F3

Caption: Occurrence and development of NAFLD.
